Tolterodine Tartrate
Homo sapiens, Comparative Toxicogenomics Database, MeSH D000068737

Tolterodine Tartrate results in decreased expression of mRNA:
- AHR, NR3C1 (PMID 24316275)
- IL1B (PMID 32816093)

Tolterodine Tartrate results in decreased activity of protein:
- ABCB4 (PMID 28437613)

Tolterodine Tartrate results in increased expression of mRNA:
- SLPI (PMID 32816093)

Interactions in context:
- Tolterodine Tartrate inhibits the reaction [Lipopolysaccharides results in increased expression of ACSL4 protein] (PMID 37702107)
- Tolterodine Tartrate binds to and results in decreased activity of CHRM2 protein (PMID 15140916)
- Tolterodine Tartrate binds to and results in decreased activity of CHRM3 protein (PMID 15140916)
- CYP2D6 polymorphism affects the metabolism of Tolterodine Tartrate (PMID 28087463)
- CYP2D6 protein results in increased metabolism of Tolterodine Tartrate (PMID 10583026)
- Fluoxetine inhibits the reaction [CYP2D6 protein results in increased metabolism of Tolterodine Tartrate] (PMID 10583026)
- Tolterodine Tartrate inhibits the reaction [Lipopolysaccharides results in decreased expression of FTH1 protein] (PMID 37702107)
- Tolterodine Tartrate inhibits the reaction [Lipopolysaccharides results in increased expression of GPX4 protein] (PMID 37702107)
- Tolterodine Tartrate inhibits the reaction [Lipopolysaccharides results in increased secretion of IL1B protein] (PMID 37702107)
- Tolterodine Tartrate inhibits the reaction [Lipopolysaccharides results in increased secretion of IL6 protein] (PMID 37702107)
- Tolterodine Tartrate inhibits the reaction [Lipopolysaccharides results in decreased expression of NFE2L2 protein] (PMID 37702107)
- Tolterodine Tartrate inhibits the reaction [Dexamethasone results in increased expression of NR3C1 mRNA] (PMID 24316275)
- Tolterodine Tartrate inhibits the reaction [Lipopolysaccharides results in increased expression of PTGS2 protein] (PMID 37702107)
- Tolterodine Tartrate inhibits the reaction [Lipopolysaccharides results in increased phosphorylation of RELA protein] (PMID 37702107)
- Tolterodine Tartrate inhibits the reaction [SLC22A2 protein results in increased uptake of 4-(4-dimethylaminostyryl)-1-methylpyridinium] (PMID 21599003)
- Tolterodine Tartrate inhibits the reaction [Lipopolysaccharides results in increased expression of TFRC protein] (PMID 37702107)
- Tolterodine Tartrate inhibits the reaction [Lipopolysaccharides results in increased secretion of TNF protein] (PMID 37702107)

Effects on cell and tissue processes:
- Tolterodine Tartrate inhibits the reaction [Lipopolysaccharides results in decreased cellular metabolic process], in Urinary Bladder, Epithelial Cells, Cell Line, Tumor (PMID 37702107)
- Tolterodine Tartrate inhibits the reaction [[Lipopolysaccharides affects iron ion homeostasis] which results in increased abundance of Iron], in Urinary Bladder, Epithelial Cells, Cell Line, Tumor (PMID 37702107)
- Tolterodine Tartrate inhibits the reaction [[Lipopolysaccharides results in increased lipid oxidation] which results in increased abundance of Malondialdehyde], in Urinary Bladder, Epithelial Cells, Cell Line, Tumor (PMID 37702107)
- Tolterodine Tartrate inhibits the reaction [[Lipopolysaccharides affects reactive oxygen species metabolic process] which results in increased abundance of Reactive Oxygen Species], in Urinary Bladder, Epithelial Cells, Cell Line, Tumor, Intracellular Space (PMID 37702107)
- Tolterodine Tartrate affects regulation of heart rate, in Heart (PMID 20140437)
- Tolterodine Tartrate results in increased regulation of heart rate, in Heart (PMID 18832343)
